Illustration of the proposed role of DNAJA1 and DnaK on the JNK pathway and c-Jun phosphorylation
Structure and Function of Human DnaJ Homologue Subfamily A Member 1 (DNAJA1) and Its Relationship to Pancreatic Cancer. Jaime L. Stark, et al. Biochemistry. 2014 Mar 4;53(8):1360-1372. PMC3985919, F8

Illustration of the proposed role of DNAJA1 and DnaK on the JNK pathway and c-Jun phosphorylation. The activation of DNAJA1 through the interaction with DnaK appears to suppress the JNK pathway, thus keeping c-Jun in the inactive state. However, inhibiting binding of DNAJA1 to DnaK, as TIM16 does, would allow for the hyperphosphorylation of c-Jun, which has an anti-apoptotic effect.

Text mining of the figure suggests these Homo sapiens genes: PAM16, MAPK8, MAPK10, DNAJA1, JUN, MAPK9
